Kinetic measurements of one enzymatic reaction (part 2 of 3)
Homo sapiens: Phosphoric monoester hydrolases (EC 3.1.3), PTPRR (Q15256). Source: Catalytic and substrate promiscuity: distinct multiple chemistries catalysed by the phosphatase domain of receptor protein tyrosine phosphatase (PMID 27208174).
  - 4-Nitrophenyl phosphate + H2O => Phosphate + p-Nitrophenol; rate law Michaelis-Menten; recombinant; 22 °C; kcat 0.02667 s^-1, Vmax 2.567e-06 ± 1e-07 mol s^-1 g^-1, concentration(4-Nitrophenyl phosphate) 0 to 0.015 M, kcat/Km(4-Nitrophenyl phosphate) 40.67 M^-1 s^-1, Km(4-Nitrophenyl phosphate) 0.00064 ± 0.0001 M, concentration(unknown compound) 5.8e-08 M
  - H2O + 4-Nitrophenyl phosphate => p-Nitrophenol + Phosphate; inhibited by ortho-Vanadate; rate law Inhibition; recombinant; 22 °C; Ki(ortho-Vanadate) 1.201e-07 ± 1.29e-08 M, concentration(ortho-Vanadate) 1e-10 to 0.001 M, concentration(4-Nitrophenyl phosphate) 0.005 M, concentration(unknown compound) 5.8e-08 M
Homo sapiens: Phosphoric monoester hydrolases (EC 3.1.3), PTPRO (Q16827). Source: Catalytic and substrate promiscuity: distinct multiple chemistries catalysed by the phosphatase domain of receptor protein tyrosine phosphatase (PMID 27208174).
  - 4-Nitrophenyl phosphate + H2O => p-Nitrophenol + Phosphate; rate law Michaelis-Menten; recombinant; 22 °C; concentration(unknown compound) 5.8e-08 M, Km(4-Nitrophenyl phosphate) 0.00104 ± 0.0003 M, kcat 0.03333 s^-1, kcat/Km(4-Nitrophenyl phosphate) 32 M^-1 s^-1, Vmax 5.207e-05 ± 4.05e-06 mol s^-1 g^-1, concentration(4-Nitrophenyl phosphate) 0 to 0.02 M
  - H2O + 4-Nitrophenyl phosphate => p-Nitrophenol + Phosphate; rate law Michaelis-Menten; recombinant; 22 °C; Vmax 0.0001555 ± 1.11e-05 mol s^-1 g^-1, kcat 0.1267 s^-1, kcat/Km(4-Nitrophenyl phosphate) 81.17 M^-1 s^-1, concentration(4-Nitrophenyl phosphate) 0 to 0.02 M, Km(4-Nitrophenyl phosphate) 0.00156 ± 0.0003 M, concentration(unknown compound) 5.8e-08 M
Homo sapiens: Phosphoric monoester hydrolases (EC 3.1.3), DUSP13A (Q6B8I1). Source: Characterization of two distinct dual specificity phosphatases encoded in alternative open reading frames of a single gene located on human chromosome 10q22.2 (PMID 15252030).
  - 4-Nitrophenyl phosphate + H2O => Phosphate + p-Nitrophenol; tissue skeletal muscle; recombinant; pH 6, 25 °C; concentration(unknown compound) 0.005 to 0.04 mg/ml, concentration(4-Nitrophenyl phosphate) 0 to 0.02 M, Km(4-Nitrophenyl phosphate) 0.0075 M
Homo sapiens: Phosphoric monoester hydrolases (EC 3.1.3), DUSP10 (Q9Y6W6). Source: Enzymatic activity and substrate specificity of mitogen-activated protein kinase p38alpha in different phosphorylation states (PMID 18669639).
  - 4-Nitrophenyl phosphate + H2O => Phosphate + p-Nitrophenol; recombinant; pH 7, 25 °C; kcat/Km(4-Nitrophenyl phosphate) 12.4 ± 0.8 M^-1 s^-1, concentration(unknown compound) 4.3e-08 M, Km(4-Nitrophenyl phosphate) 0.01768 ± 0.000755 M, kcat 0.22 ± 0.01 s^-1
  - H2O + 4-Nitrophenyl phosphate => p-Nitrophenol + Phosphate
  - 4-Nitrophenyl phosphate + H2O => p-Nitrophenol + Phosphate
Homo sapiens: alkaline phosphatase (EC 3.1.3.1). Source: Partial purification and some properties of human liver alkaline phosphatase (PMID 945751).
  - 4-Nitrophenyl phosphate + H2O => Phosphate + p-Nitrophenol; tissue liver; pH 10, 37 °C; Km(4-Nitrophenyl phosphate) 6.8e-05 M, specific enz. activity 0.00064 mol s^-1 g^-1
  - 4-Nitrophenyl phosphate + H2O => p-Nitrophenol + Phosphate; tissue liver; pH 8.5, 37 °C; specific enz. activity 0.00015 mol s^-1 g^-1, Km(4-Nitrophenyl phosphate) 1.1e-06 M
  - H2O + 4-Nitrophenyl phosphate => p-Nitrophenol + Phosphate; tissue liver; inhibited by L-Homoarginine; rate law Uncompetitive inhibition; pH 10, 37 °C; concentration(4-Nitrophenyl phosphate) 0.001 M, Ki(L-Homoarginine) 0.00122 M, Hill coefficient(4-Nitrophenyl phosphate) 0.89
  - 4-Nitrophenyl phosphate + H2O => Phosphate + p-Nitrophenol; tissue liver; inhibited by L-Phenylalanine; rate law Noncompetitive inhibition; pH 10, 37 °C; Hill coefficient(4-Nitrophenyl phosphate) 1.1, concentration(4-Nitrophenyl phosphate) 0.001 M, Ki(L-Phenylalanine) 0.0072 M
  - H2O + 4-Nitrophenyl phosphate => p-Nitrophenol + Phosphate; tissue liver; inhibited by L-Leucine; rate law Noncompetitive inhibition; pH 10, 37 °C; Hill coefficient(4-Nitrophenyl phosphate) 1.08, concentration(4-Nitrophenyl phosphate) 0.001 M, Ki(L-Leucine) 0.0039 M
  - H2O + 4-Nitrophenyl phosphate => p-Nitrophenol + Phosphate; tissue liver; inhibited by L-Cysteine; rate law Noncompetitive inhibition; pH 10, 37 °C; concentration(4-Nitrophenyl phosphate) 0.001 M, Hill coefficient(4-Nitrophenyl phosphate) 0.91, Ki(L-Cysteine) 0.00055 M
  - H2O + 4-Nitrophenyl phosphate => Phosphate + p-Nitrophenol; tissue liver; inhibited by Zn2+; rate law Mixed competitive inhibition; pH 10, 37 °C; Hill coefficient(4-Nitrophenyl phosphate) 0.91, concentration(4-Nitrophenyl phosphate) 0.001 M, Ki(Zn2+) 0.00035 M
  - H2O + 4-Nitrophenyl phosphate => p-Nitrophenol + Phosphate; tissue liver; inhibited by Bismuth3+; rate law Competitive inhibition; pH 10, 37 °C; Hill coefficient(4-Nitrophenyl phosphate) 2.25, Ki(Bismuth3+) 9.2e-05 M, concentration(4-Nitrophenyl phosphate) 0.001 M
  - H2O + 4-Nitrophenyl phosphate => Phosphate + p-Nitrophenol; tissue liver; inhibited by Phosphate; rate law Competitive inhibition; pH 10, 37 °C; Ki(Phosphate) 0.00047 M, Hill coefficient(4-Nitrophenyl phosphate) 1.21, concentration(4-Nitrophenyl phosphate) 0.001 M
  - 4-Nitrophenyl phosphate + H2O => p-Nitrophenol + Phosphate; tissue liver; inhibited by Tetranitromethan; rate law Competitive inhibition; pH 10, 37 °C; Ki(Tetranitromethan) 0.00686 M, concentration(4-Nitrophenyl phosphate) 0.001 M, Hill coefficient(4-Nitrophenyl phosphate) 1.16
Homo sapiens: alkaline phosphatase (EC 3.1.3.1), ALPL (P05186). Source: Atypical neutrophil alkaline phosphatase associated with impaired neutrophil functions (PMID 9776047).
  - 4-Nitrophenyl phosphate + H2O => Phosphate + p-Nitrophenol; tissue neutrophil; pH 9.8, 30 °C; Km(4-Nitrophenyl phosphate) 0.00017 M, concentration(4-Nitrophenyl phosphate) 0 to 0.01 M
  - 4-Nitrophenyl phosphate + H2O => p-Nitrophenol + Phosphate; tissue neutrophil; pH 9.8, 30 °C; concentration(4-Nitrophenyl phosphate) 0 to 0.01 M, Km(4-Nitrophenyl phosphate) 9e-05 M
  - H2O + 4-Nitrophenyl phosphate => Phosphate + p-Nitrophenol; tissue neutrophil; pH 9.8, 30 °C; concentration(4-Nitrophenyl phosphate) 0 to 0.01 M, Km(4-Nitrophenyl phosphate) 0.00012 to 0.00019 M
  - 4-Nitrophenyl phosphate + H2O => p-Nitrophenol + Phosphate; tissue neutrophil; inhibited by Thiophosphate; rate law Competitive inhibition; pH 9.8, 30 °C; Ki(Thiophosphate) 0.00016 M
  - 4-Nitrophenyl phosphate + H2O => p-Nitrophenol + Phosphate; tissue neutrophil; inhibited by Thiophosphate; rate law Competitive inhibition; pH 9.8, 30 °C; Ki(Thiophosphate) 0.000225 M
  - 4-Nitrophenyl phosphate + H2O => Phosphate + p-Nitrophenol; tissue neutrophil; inhibited by Thiophosphate; rate law Competitive inhibition; pH 9.8, 30 °C; Ki(Thiophosphate) 0.0003 to 0.0005 M
Homo sapiens: alkaline phosphatase (EC 3.1.3.1), ALPI (P09923). Source: Multiple forms of alkaline phosphatases in human liver tissue (PMID 6210164).
  - H2O + 4-Nitrophenyl phosphate => p-Nitrophenol + Phosphate; tissue liver; pH 9.8, 25 °C; Km(4-Nitrophenyl phosphate) 0.000304 M, specific enz. activity 2.807e-05 katal g^-1
  - 4-Nitrophenyl phosphate + H2O => p-Nitrophenol + Phosphate; tissue liver; pH 9.8, 25 °C; Km(4-Nitrophenyl phosphate) 0.000304 M, specific enz. activity 0.00893 katal g^-1
Homo sapiens: alkaline phosphatase (EC 3.1.3.1), ALPI (P09923). Source: Partial purification of human intestinal alkaline phosphatase with affinity chromotography. Some properties and interaction of concanavalin A with alkaline phosphatase (PMID 823966).
  - 4-Nitrophenyl phosphate + H2O => p-Nitrophenol + Phosphate; tissue intestine; pH 8.5, 37 °C; Km(4-Nitrophenyl phosphate) 3.6e-06 M, Vmax 1.883e-05 mol s^-1 g^-1
  - H2O + 4-Nitrophenyl phosphate => Phosphate + p-Nitrophenol; tissue intestine; pH 10, 37 °C; Km(4-Nitrophenyl phosphate) 9.2e-05 M, Vmax 8.55e-05 mol s^-1 g^-1
  - 4-Nitrophenyl phosphate + H2O => Phosphate + p-Nitrophenol; tissue intestine; inhibited by Concanavalin A; rate law Mixed inhibition; pH 10, 37 °C; Ki(Concanavalin A) 2.5e-08 M, concentration(Concanavalin A) 0 to 1e-07 M
Homo sapiens: phosphoprotein phosphatase (EC 3.1.3.16), PHLPP1 (O60346). Source: Biochemical characterization of the phosphatase domain of the tumor suppressor PH domain leucine-rich repeat protein phosphatase (PMID 24892992).
  - 4-Nitrophenyl phosphate + H2O => p-Nitrophenol + Phosphate; rate law Michaelis-Menten; recombinant; pH 7.5, 25 °C; Km(4-Nitrophenyl phosphate) 0.0015 ± 0.0005 M, concentration(4-Nitrophenyl phosphate) 0 to 0.02 M
  - H2O + 4-Nitrophenyl phosphate => p-Nitrophenol + Phosphate; rate law Michaelis-Menten; recombinant; pH 7.5, 25 °C; Km(4-Nitrophenyl phosphate) 0.0015 ± 0.0005 M, concentration(4-Nitrophenyl phosphate) 0 to 0.02 M
  - 4-Nitrophenyl phosphate + H2O => Phosphate + p-Nitrophenol; rate law Michaelis-Menten; recombinant; pH 7.5, 25 °C; Km(4-Nitrophenyl phosphate) 0.0021 ± 0.0002 M, kcat 0.0018 ± 0.0003 s^-1, concentration(4-Nitrophenyl phosphate) 0 to 0.02 M, kcat/Km(4-Nitrophenyl phosphate) 0.9 ± 0.2 M^-1 s^-1
Homo sapiens: phosphoprotein phosphatase (EC 3.1.3.16), CTDNEP1 (O95476). Source: A conserved phosphatase cascade that regulates nuclear membrane biogenesis (PMID 17420445).
  - H2O + 4-Nitrophenyl phosphate => p-Nitrophenol + Phosphate; rate law Michaelis-Menten; recombinant; pH 5.5, 37 °C; concentration(unknown compound) 0.025 mg/ml, Km(4-Nitrophenyl phosphate) 0.018 M, concentration(4-Nitrophenyl phosphate) 0.0005 to 0.05 M, kcat 1 s^-1
Homo sapiens: phosphoprotein phosphatase (EC 3.1.3.16), PHLPP2 (Q6ZVD8). Source: Biochemical characterization of the phosphatase domain of the tumor suppressor PH domain leucine-rich repeat protein phosphatase (PMID 24892992).
  - H2O + 4-Nitrophenyl phosphate => p-Nitrophenol + Phosphate; rate law Michaelis-Menten; recombinant; pH 7.5, 25 °C; kcat 0.0018 ± 0.0001 s^-1, kcat/Km(4-Nitrophenyl phosphate) 1 ± 0.1 M^-1 s^-1, concentration(4-Nitrophenyl phosphate) 0 to 0.02 M, Km(4-Nitrophenyl phosphate) 0.0018 ± 8e-05 M
  - H2O + 4-Nitrophenyl phosphate => Phosphate + p-Nitrophenol; rate law Michaelis-Menten; recombinant; pH 7.5, 25 °C; kcat/Km(4-Nitrophenyl phosphate) 285 ± 9 M^-1 s^-1, concentration(4-Nitrophenyl phosphate) 0 to 0.02 M, Km(4-Nitrophenyl phosphate) 0.0012 ± 0.0002 M, kcat 0.37 ± 0.08 s^-1
  - 4-Nitrophenyl phosphate + H2O => Phosphate + p-Nitrophenol; inhibited by Ca2+
  - H2O + 4-Nitrophenyl phosphate => p-Nitrophenol + Phosphate; inhibited by Cu2+
  - H2O + 4-Nitrophenyl phosphate => p-Nitrophenol + Phosphate; inhibited by Ni2+
Homo sapiens: acid phosphatase (EC 3.1.3.2).
  - 4-Nitrophenyl phosphate + H2O => Phosphate + p-Nitrophenol; rate law Michaelis-Menten; pH 5, 37 °C; Km(4-Nitrophenyl phosphate) 0.00069 M, concentration(4-Nitrophenyl phosphate) 0.0005 to 0.008 M
  - H2O + 4-Nitrophenyl phosphate => Phosphate + p-Nitrophenol; rate law Competitive inhibition; pH 5, 37 °C; Ki(Metavanadate) 5.7e-06 M, concentration(4-Nitrophenyl phosphate) 0.002 M, concentration(Metavanadate) 0 to 1e-05 M
  - H2O + 4-Nitrophenyl phosphate => Phosphate + p-Nitrophenol; rate law Competitive inhibition; pH 5, 37 °C; concentration(4-Nitrophenyl phosphate) 0.002 M, concentration(meta-Vanadate) 0 to 1e-05 M, Ki(meta-Vanadate) 5.8e-06 M
  - H2O + 4-Nitrophenyl phosphate => p-Nitrophenol + Phosphate; rate law Competitive inhibition; pH 5, 37 °C; concentration(4-Nitrophenyl phosphate) 0.002 M, Ki(F-) 0.0014 M, concentration(F-) 0 to 0.001 M
  - 4-Nitrophenyl phosphate + H2O => Phosphate + p-Nitrophenol; rate law Competitive inhibition; pH 5, 37 °C; concentration(4-Nitrophenyl phosphate) 0.002 M, concentration(F-) 0 to 0.001 M, Ki(F-) 0.0015 M
Homo sapiens: acid phosphatase (EC 3.1.3.2), ACP5 (P13686). Source: Purification and characterization of a tartrate-resistant acid phosphatase from human osteoclastomas (PMID 2775236).
  - 4-Nitrophenyl phosphate + H2O => p-Nitrophenol + Phosphate; tissue osteoclastoma cell; rate law Michaelis-Menten; pH 5.7, 25 °C; Km(4-Nitrophenyl phosphate) 0.001 M, kcat 198 s^-1, kcat/Km(4-Nitrophenyl phosphate) 198 M^-1 s^-1, concentration(unknown compound) 0.00025 to 0.004 M, concentration(4-Nitrophenyl phosphate) 0.00025 to 0.004 M
Homo sapiens: acid phosphatase (EC 3.1.3.2), ACP3 (P15309). Source: The Role of Neuraminic Acid in the Stability and Enzymatic Activity of Acid Phosphatase of the Human Prostate Gland (PMID 5529499).
  - 4-Nitrophenyl phosphate + H2O => p-Nitrophenol + Phosphate; tissue prostate; rate law Michaelis-Menten; pH 5.5, 37 °C; Vmax 0.004 mg/ml, Km(4-Nitrophenyl phosphate) 0.000725 M
  - 4-Nitrophenyl phosphate + H2O => p-Nitrophenol + Phosphate; tissue prostate; rate law Michaelis-Menten; pH 5.5, 37 °C; Km(4-Nitrophenyl phosphate) 0.000705 M, Vmax 0.0035 mg/ml
  - 4-Nitrophenyl phosphate + H2O => Phosphate + p-Nitrophenol; tissue prostate; inhibited by L-Tartrate; rate law Competitive inhibition; pH 5.5, 37 °C; Ki(L-Tartrate) 0.00062 M
  - H2O + 4-Nitrophenyl phosphate => p-Nitrophenol + Phosphate; tissue prostate; inhibited by L-Tartrate; rate law Competitive inhibition; pH 5.5, 37 °C; Ki(L-Tartrate) 0.00036 M
Homo sapiens: acid phosphatase (EC 3.1.3.2), ACP3 (P15309). Source: The heterogeneity of prostatic acid phosphatase (PMID 5689552).
  - H2O + 4-Nitrophenyl phosphate => Phosphate + p-Nitrophenol; tissue prostate; rate law Michaelis-Menten; pH 5, 37 °C; Km(4-Nitrophenyl phosphate) 0.00074 M, concentration(4-Nitrophenyl phosphate) 0.0005 to 0.008 M
  - H2O + 4-Nitrophenyl phosphate => Phosphate + p-Nitrophenol; tissue prostate; inhibited by Molybdate; rate law Competitive inhibition; pH 5, 37 °C; concentration(4-Nitrophenyl phosphate) 0.002 M, concentration(Molybdate) 0 to 1e-05 M, Ki(Molybdate) 3.3e-06 M
  - H2O + 4-Nitrophenyl phosphate => p-Nitrophenol + Phosphate; tissue prostate; inhibited by Molybdate; rate law Competitive inhibition; pH 5, 37 °C; Ki(Molybdate) 3.1e-06 M, concentration(Molybdate) 0 to 1e-05 M, concentration(4-Nitrophenyl phosphate) 0.002 M
  - H2O + 4-Nitrophenyl phosphate => Phosphate + p-Nitrophenol; tissue prostate; inhibited by Arsenate; rate law Competitive inhibition; pH 5, 37 °C; concentration(Arsenate) 0 to 0.01 M, Ki(Arsenate) 0.011 M, concentration(4-Nitrophenyl phosphate) 0.002 M
  - H2O + 4-Nitrophenyl phosphate => p-Nitrophenol + Phosphate; tissue prostate; inhibited by Arsenate; rate law Competitive inhibition; pH 5, 37 °C; concentration(4-Nitrophenyl phosphate) 0.002 M, Ki(Arsenate) 0.008 M, concentration(Arsenate) 0 to 0.01 M
Homo sapiens: acid phosphatase (EC 3.1.3.2), ACP3 (P15309). Source: Purification and characterization of a new human prostatic acid phosphatase isoenzyme (PMID 6404297).
  - H2O + 4-Nitrophenyl phosphate => p-Nitrophenol + Phosphate; tissue prostate fluid; rate law Michaelis-Menten; pH 5.5, 37 °C; Km(4-Nitrophenyl phosphate) 0.00054 M
  - H2O + 4-Nitrophenyl phosphate => p-Nitrophenol + Phosphate; tissue prostate fluid; rate law Michaelis-Menten; pH 5.5, 37 °C; Km(4-Nitrophenyl phosphate) 0.00047 M
Homo sapiens: inositol-phosphate phosphatase (EC 3.1.3.25), IMPA1 (P29218). Source: The contribution of lysine-36 to catalysis by human myo-inositol monophosphatase (PMID 8718889).
  - 4-Nitrophenyl phosphate + H2O => p-Nitrophenol + Phosphate; cofactor Mg2+; recombinant; pH 7.5, 37 °C; kcat 0.6 s^-1
  - H2O + 4-Nitrophenyl phosphate => Phosphate + p-Nitrophenol; cofactor Mg2+
Homo sapiens: protein-tyrosine-phosphatase (EC 3.1.3.48).
  - 4-Nitrophenyl phosphate + H2O => Phosphate + p-Nitrophenol; pH 7, 22 °C; concentration(4-Nitrophenyl phosphate) 8e-05 to 0.01 M, Km(4-Nitrophenyl phosphate) 0.0025 M, concentration(unknown compound) 1e-07 to 2e-07 M
Homo sapiens: protein-tyrosine-phosphatase (EC 3.1.3.48), PTPN2 (P17706). Source: Structure determination of T cell protein-tyrosine phosphatase (PMID 11907034).
  - 4-Nitrophenyl phosphate + H2O => Phosphate + p-Nitrophenol
  - H2O + 4-Nitrophenyl phosphate => p-Nitrophenol + Phosphate; inhibited by 2-(Oxalylamino)-benzoic acid
  - H2O + 4-Nitrophenyl phosphate => Phosphate + p-Nitrophenol; inhibited by 3-(Oxalylamino)-naphthalene-2-carboxylic acid
  - H2O + 4-Nitrophenyl phosphate => p-Nitrophenol + Phosphate; inhibited by 6-(Oxalylamino)-1H-indole-7-carboxylic acid
  - 4-Nitrophenyl phosphate + H2O => p-Nitrophenol + Phosphate; inhibited by 2-(Oxalylamino)-4,5,6,7-tetrahydro-thieno[2,3-C]pyridine-3-carboxylic acid
  values for mutant PTP1B 1-321, 25.0 °C: Km(4-Nitrophenyl phosphate) 0.00047 M, kcat(4-Nitrophenyl phosphate) 51.2 s^-1, kcat/Km(4-Nitrophenyl phosphate) 1.095e+05 M^-1 s^-1
  values for mutant TC-PTP 1-314, 25.0 °C: Km(4-Nitrophenyl phosphate) 0.00048 M, kcat(4-Nitrophenyl phosphate) 53.9 s^-1, kcat/Km(4-Nitrophenyl phosphate) 1.132e+05 M^-1 s^-1
Homo sapiens: protein-tyrosine-phosphatase (EC 3.1.3.48), PTPN2 (P17706). Source: Design, synthesis of novel azolyl flavonoids and their protein tyrosine Phosphatase-1B inhibitory activities (PMID 29940341).
  - H2O + 4-Nitrophenyl phosphate => Phosphate + p-Nitrophenol; inhibited by 7-(2-(1H-1,2,4-Triazol-1-yl)ethoxy)-2-phenyl-4H-chromen-4-one
Homo sapiens: protein-tyrosine-phosphatase (EC 3.1.3.48), PTPN2 (P17706). Source: Abietane-Type Diterpenoids Inhibit Protein Tyrosine Phosphatases by Stabilizing an Inactive Enzyme Conformation (PMID 30169954).
  - 4-Nitrophenyl phosphate + H2O => Phosphate + p-Nitrophenol; inhibited by Abietate; rate law Mixed inhibition; recombinant; concentration(Abietate) 0 to 0.0004 M, Ki(Abietate) 0.000173 M, Ki(Abietate) 0.000462 M, concentration(unknown compound) 5e-08 to 1e-07 M, concentration(4-Nitrophenyl phosphate) 0.00017 to 0.02 M
  - 4-Nitrophenyl phosphate + H2O => Phosphate + p-Nitrophenol; inhibited by Dehydroabietic acid; rate law Noncompetitive inhibition; recombinant; concentration(4-Nitrophenyl phosphate) 0.00017 to 0.02 M, Ki(Dehydroabietic acid) 0.0011 M, concentration(unknown compound) 5e-08 to 1e-07 M
  - H2O + 4-Nitrophenyl phosphate => p-Nitrophenol + Phosphate; inhibited by Isopimaric acid; rate law Mixed inhibition; recombinant; concentration(Isopimaric acid) 0 to 0.0004 M, concentration(unknown compound) 5e-08 to 1e-07 M, Ki(Isopimaric acid) 0.00018 M, Ki(Isopimaric acid) 0.00058 M, concentration(4-Nitrophenyl phosphate) 0.00017 to 0.02 M
  - 4-Nitrophenyl phosphate + H2O => p-Nitrophenol + Phosphate; inhibited by Continentalic acid; rate law Mixed inhibition; recombinant; Ki(Continentalic acid) 0.000529 M, concentration(unknown compound) 5e-08 to 1e-07 M, concentration(Continentalic acid) 0 to 0.0004 M, concentration(4-Nitrophenyl phosphate) 0.00017 to 0.02 M, Ki(Continentalic acid) 0.000229 M
  - H2O + 4-Nitrophenyl phosphate => p-Nitrophenol + Phosphate; inhibited by Dihydroabietic acid; rate law Mixed inhibition; recombinant; concentration(unknown compound) 5e-08 to 1e-07 M, concentration(4-Nitrophenyl phosphate) 0.00017 to 0.02 M, concentration(Dihydroabietic acid) 0 to 0.0004 M, Ki(Dihydroabietic acid) 0.000223 M, Ki(Dihydroabietic acid) 2.27e-05 M
Homo sapiens: protein-tyrosine-phosphatase (EC 3.1.3.48), PTPN1 (P18031). Source: Structure determination of T cell protein-tyrosine phosphatase (PMID 11907034).
  - H2O + 4-Nitrophenyl phosphate => Phosphate + p-Nitrophenol
  - 4-Nitrophenyl phosphate + H2O => p-Nitrophenol + Phosphate; inhibited by 2-(Oxalylamino)-benzoic acid
  - H2O + 4-Nitrophenyl phosphate => Phosphate + p-Nitrophenol; inhibited by 3-(Oxalylamino)-naphthalene-2-carboxylic acid
  - H2O + 4-Nitrophenyl phosphate => Phosphate + p-Nitrophenol; inhibited by 6-(Oxalylamino)-1H-indole-7-carboxylic acid
  - 4-Nitrophenyl phosphate + H2O => Phosphate + p-Nitrophenol; inhibited by 2-(Oxalylamino)-4,5,6,7-tetrahydro-thieno[2,3-C]pyridine-3-carboxylic acid
  values for mutant PTP1B 1-321, 25.0 °C: Km(4-Nitrophenyl phosphate) 0.00047 M, kcat(4-Nitrophenyl phosphate) 51.2 s^-1, kcat/Km(4-Nitrophenyl phosphate) 1.095e+05 M^-1 s^-1
  values for mutant TC-PTP 1-314, 25.0 °C: Km(4-Nitrophenyl phosphate) 0.00048 M, kcat(4-Nitrophenyl phosphate) 53.9 s^-1, kcat/Km(4-Nitrophenyl phosphate) 1.132e+05 M^-1 s^-1
Homo sapiens: protein-tyrosine-phosphatase (EC 3.1.3.48), PTPN1 (P18031). Source: Allosteric inhibition of PTP1B activity by selective modification of a non-active site cysteine residue (PMID 15909985).
  - H2O + 4-Nitrophenyl phosphate => p-Nitrophenol + Phosphate; inhibited by 4-(Aminosulfonyl)-7-fluoro-2,1,3-benzoaxadiazole; rate law Allosteric inhibition; pH 7, 22 °C; kinact 0.0049 s^-1, concentration(unknown compound) 1e-07 to 2e-07 M, concentration(4-Nitrophenyl phosphate) 8e-05 to 0.01 M, Ki(4-(Aminosulfonyl)-7-fluoro-2,1,3-benzoaxadiazole) 0.0013 M, concentration(4-(Aminosulfonyl)-7-fluoro-2,1,3-benzoaxadiazole) 0 to 0.002 M, Km(4-Nitrophenyl phosphate) 0.0018 M
Homo sapiens: protein-tyrosine-phosphatase (EC 3.1.3.48), PTPN1 (P18031). Source: Absolute Structures of Wedelolide Derivatives and Structure- Activity Relationships of Protein Tyrosine Phosphatase 1B Inhibitory ent-Kaurene Diterpenes from Aerial Parts of Wedelia spp. Collected in Indonesia and Japan (PMID 29863070).
  - 4-Nitrophenyl phosphate + H2O => p-Nitrophenol + Phosphate; inhibited by Ent-3beta-Angeloyloxykaur-16-en-19-oic acid
  - H2O + 4-Nitrophenyl phosphate => p-Nitrophenol + Phosphate; inhibited by Ent-3beta-Tigloyloxykaur-16-en-19-oic acid
  - H2O + 4-Nitrophenyl phosphate => p-Nitrophenol + Phosphate; inhibited by 3alpha-Cinnamoyloxypterokaurene L3
  - H2O + 4-Nitrophenyl phosphate => p-Nitrophenol + Phosphate; inhibited by Tetrachyrin
  - H2O + 4-Nitrophenyl phosphate => p-Nitrophenol + Phosphate; inhibited by 15-Hydroxykaur-9(11),16-dien-19-oic acid
  - H2O + 4-Nitrophenyl phosphate => Phosphate + p-Nitrophenol; inhibited by Oleanolic acid
Homo sapiens: protein-tyrosine-phosphatase (EC 3.1.3.48), PTPN1 (P18031). Source: Design, synthesis of novel azolyl flavonoids and their protein tyrosine Phosphatase-1B inhibitory activities (PMID 29940341).
  - H2O + 4-Nitrophenyl phosphate => Phosphate + p-Nitrophenol; inhibited by 7-(2-(2-Methyl-5-nitro-1H-imidazol-1-yl)ethoxy)-2-phenyl-4H-chromen-4-one
  - H2O + 4-Nitrophenyl phosphate => p-Nitrophenol + Phosphate; inhibited by 7-(4-(2-Methyl-5-nitro-1H-imidazol-1-yl)butoxy)-2-phenyl-4H-chromen-4-one
  - H2O + 4-Nitrophenyl phosphate => p-Nitrophenol + Phosphate; inhibited by 7-(2-(4-Nitro-1H-imidazol-1-yl)ethoxy)-2-phenyl-4H-chromen-4-one
  - 4-Nitrophenyl phosphate + H2O => Phosphate + p-Nitrophenol; inhibited by 7-(3-(4-Nitro-1H-imidazol-1-yl)propoxy)-2-phenyl-4H-chromen-4-one
  - 4-Nitrophenyl phosphate + H2O => p-Nitrophenol + Phosphate; inhibited by 7-(2-(1H-1,2,4-Triazol-1-yl)ethoxy)-2-phenyl-4H-chromen-4-one
  - H2O + 4-Nitrophenyl phosphate => p-Nitrophenol + Phosphate; inhibited by 7-(4-(1H-1,2,4-Triazol-1-yl)butoxy)-2-phenyl-4H-chromen-4-one
  - 4-Nitrophenyl phosphate + H2O => Phosphate + p-Nitrophenol; inhibited by 7-(2-(5-Methyl-1H-tetrazol-1-yl)ethoxy)-2-phenyl-4H-chromen-4-one
  - H2O + 4-Nitrophenyl phosphate => Phosphate + p-Nitrophenol; inhibited by 7-(4-(5-Methyl-1H-tetrazol-1-yl)butoxy)-2-phenyl-4H-chromen-4-one
  - 4-Nitrophenyl phosphate + H2O => p-Nitrophenol + Phosphate; inhibited by 7-(2-((1H-Imidazol-2-yl)thio)ethoxy)-2-phenyl-4H-chromen-4-one
  - 4-Nitrophenyl phosphate + H2O => p-Nitrophenol + Phosphate; inhibited by 7-(4-((1H-Imidazol-2-yl)thio)butoxy)-2-phenyl-4H-chromen-4-one
Homo sapiens: protein-tyrosine-phosphatase (EC 3.1.3.48), PTPN1 (P18031). Source: Abietane-Type Diterpenoids Inhibit Protein Tyrosine Phosphatases by Stabilizing an Inactive Enzyme Conformation (PMID 30169954).
  - 4-Nitrophenyl phosphate + H2O => p-Nitrophenol + Phosphate; inhibited by Abietate; rate law Mixed inhibition; recombinant; Ki(Abietate) 5.633e-05 M, concentration(Abietate) 0 to 0.0004 M, concentration(unknown compound) 5e-08 to 1e-07 M, Ki(Abietate) 0.0005424 M, concentration(4-Nitrophenyl phosphate) 0.00017 to 0.02 M
  - H2O + 4-Nitrophenyl phosphate => Phosphate + p-Nitrophenol; inhibited by Dehydroabietic acid; rate law Noncompetitive inhibition; recombinant; Ki(Dehydroabietic acid) 0.00103 M, concentration(unknown compound) 5e-08 to 1e-07 M, concentration(4-Nitrophenyl phosphate) 0.00017 to 0.02 M
  - 4-Nitrophenyl phosphate + H2O => p-Nitrophenol + Phosphate; inhibited by Isopimaric acid; rate law Mixed inhibition; recombinant; Ki(Isopimaric acid) 9.38e-05 M, Ki(Isopimaric acid) 0.000514 M, concentration(unknown compound) 5e-08 to 1e-07 M, concentration(Isopimaric acid) 0 to 0.0004 M, concentration(4-Nitrophenyl phosphate) 0.00017 to 0.02 M
  - 4-Nitrophenyl phosphate + H2O => Phosphate + p-Nitrophenol; inhibited by Continentalic acid; rate law Mixed inhibition; recombinant; concentration(unknown compound) 5e-08 to 1e-07 M, Ki(Continentalic acid) 0.000475 M, concentration(4-Nitrophenyl phosphate) 0.00017 to 0.02 M, concentration(Continentalic acid) 0 to 0.0004 M, Ki(Continentalic acid) 0.00016 M
  - H2O + 4-Nitrophenyl phosphate => Phosphate + p-Nitrophenol; inhibited by Dihydroabietic acid; rate law Mixed inhibition; recombinant; concentration(4-Nitrophenyl phosphate) 0.00017 to 0.02 M, concentration(unknown compound) 5e-08 to 1e-07 M, concentration(Dihydroabietic acid) 0 to 0.0004 M, Ki(Dihydroabietic acid) 3.34e-05 M, Ki(Dihydroabietic acid) 0.000165 M
  - 4-Nitrophenyl phosphate + H2O => p-Nitrophenol + Phosphate; inhibited by Abietate
  - 4-Nitrophenyl phosphate + H2O => p-Nitrophenol + Phosphate; inhibited by Dehydroabietic acid
Homo sapiens: protein-tyrosine-phosphatase (EC 3.1.3.48), DUSP1 (P28562). Source: The minimal essential core of a cysteine-based protein-tyrosine phosphatase revealed by a novel 16-kDa VH1-like phosphatase, VHZ (PMID 15201283).
  - 4-Nitrophenyl phosphate + H2O => Phosphate + p-Nitrophenol; rate law Michaelis-Menten; recombinant; pH 6, 30 °C; concentration(4-Nitrophenyl phosphate) 0.00024 to 0.012 M, concentration(unknown compound) 0.2 mg/ml, kcat 0.904 ± 0.016 s^-1, Km(4-Nitrophenyl phosphate) 0.001214 ± 6.7e-05 M
Homo sapiens: protein-tyrosine-phosphatase (EC 3.1.3.48), PTPN11 (Q06124). Source: Design, synthesis of novel azolyl flavonoids and their protein tyrosine Phosphatase-1B inhibitory activities (PMID 29940341).
  - H2O + 4-Nitrophenyl phosphate => Phosphate + p-Nitrophenol; inhibited by 7-(2-(1H-1,2,4-Triazol-1-yl)ethoxy)-2-phenyl-4H-chromen-4-one
Homo sapiens: protein-tyrosine-phosphatase (EC 3.1.3.48), PTPN11 (Q06124). Source: Abietane-Type Diterpenoids Inhibit Protein Tyrosine Phosphatases by Stabilizing an Inactive Enzyme Conformation (PMID 30169954).
  - 4-Nitrophenyl phosphate + H2O => Phosphate + p-Nitrophenol; inhibited by Abietate; rate law Mixed inhibition; recombinant; concentration(Abietate) 0 to 0.0004 M, concentration(4-Nitrophenyl phosphate) 0.00017 to 0.02 M, concentration(unknown compound) 5e-08 to 1e-07 M, Ki(Abietate) 0.000486 M, Ki(Abietate) 8.09e-05 M
  - 4-Nitrophenyl phosphate + H2O => p-Nitrophenol + Phosphate; inhibited by Dehydroabietic acid; rate law Noncompetitive inhibition; recombinant; Ki(Dehydroabietic acid) 0.000965 M, concentration(4-Nitrophenyl phosphate) 0.00017 to 0.02 M, concentration(Dehydroabietic acid) 0 to 0.0004 M, concentration(unknown compound) 5e-08 to 1e-07 M
  - H2O + 4-Nitrophenyl phosphate => p-Nitrophenol + Phosphate; inhibited by Isopimaric acid; rate law Mixed inhibition; recombinant; Ki(Isopimaric acid) 0.000491 M, Ki(Isopimaric acid) 4.83e-05 M, concentration(Isopimaric acid) 0 to 0.0004 M, concentration(unknown compound) 5e-08 to 1e-07 M, concentration(4-Nitrophenyl phosphate) 0.00017 to 0.02 M
  - 4-Nitrophenyl phosphate + H2O => Phosphate + p-Nitrophenol; inhibited by Continentalic acid; rate law Mixed inhibition; recombinant; Ki(Continentalic acid) 0.000155 M, concentration(Continentalic acid) 0 to 0.0004 M, Ki(Continentalic acid) 0.000629 M, concentration(4-Nitrophenyl phosphate) 0.00017 to 0.02 M, concentration(unknown compound) 5e-08 to 1e-07 M
  - H2O + 4-Nitrophenyl phosphate => p-Nitrophenol + Phosphate; inhibited by Dihydroabietic acid; rate law Mixed inhibition; recombinant; Ki(Dihydroabietic acid) 1.76e-05 M, concentration(Dihydroabietic acid) 0 to 0.0004 M, concentration(4-Nitrophenyl phosphate) 0.00017 to 0.02 M, Ki(Dihydroabietic acid) 0.000219 M, concentration(unknown compound) 5e-08 to 1e-07 M
Homo sapiens: protein-tyrosine-phosphatase (EC 3.1.3.48), DUSP23 (Q9BVJ7). Source: The minimal essential core of a cysteine-based protein-tyrosine phosphatase revealed by a novel 16-kDa VH1-like phosphatase, VHZ (PMID 15201283).
  - H2O + 4-Nitrophenyl phosphate => Phosphate + p-Nitrophenol; rate law Michaelis-Menten; recombinant; pH 6, 30 °C; Km(4-Nitrophenyl phosphate) 0.001498 ± 0.000164 M, concentration(unknown compound) 0.2 mg/ml, kcat 0.0094 ± 0.0004 s^-1, concentration(4-Nitrophenyl phosphate) 0.0003 to 0.015 M

Reaction: H2O + 4-Nitrophenyl phosphate <-> Phosphate + p-Nitrophenol (SABIO-RK)